MNXR202190: reaction in the MetaNetX namespace

Reaction: 2-oxoglutarate (MNXM1368744) + a (3R)-3-[(carboxymethyl)amino]fatty acid (MNXM1561204) + O2 (MNXM735438) = CO2 (MNXM13) + a (3R)-3-{[carboxy(hydroxy)methyl]amino}fatty acid (MNXM1561205) + succinate (MNXM25)
Not balanced or not checked.

The same reaction in each source database:
- Rhea 74939: a (3R)-3-[(carboxymethyl)amino]fatty acid + 2-oxoglutarate + O2 = a (3R)-3-{[carboxy(hydroxy)methyl]amino}fatty acid + succinate + CO2
